MAP2K3 (Homo sapiens): relations recorded in INOH
The pairs below are inferred automatically from reactions and complexes. Any citations are for those, not for the pair itself. Where INOH names a whole class, such as kinases, every member is listed, tested or not.

MAP2K3 changes the state of AKT1 [PMID 13678960, 15996891, 16303314]; AKT2 [PMID 13678960, 15996891, 16303314]; AKT3 [PMID 13678960, 15996891, 16303314].
MAP2K3 controls phosphorylation of AKT1 [PMID 15996891, 16303314]; AKT2 [PMID 15996891, 16303314]; AKT3 [PMID 15996891, 16303314].
MAP2K3 has its phosphorylation controlled by MAP3K1 [PMID 8663074, 8974401, 9639556, 9712898, 9786855, 11704645 and 4 more]; MAP3K7 [PMID 8533096, 8622669, 8663074, 8974401, 9639556, 9712898 and 14 more].